Glyoxylate Metabolism in an unnamed organism
Subsystem of  (BioModels MODEL2408040001), a genome-scale metabolic model of an unnamed organism. It holds 2 reactions and 3 genes.

reaction | equation | compartment | EC | gene rule | PMID
glyoxalate carboligase | H+ + 2 Glyoxylate → CO2 + 2-Hydroxy-3-oxopropanoate | cytoplasm | 4.1.1.47 | SCO6201 | -
glycerate kinase | ATP + (R)-Glycerate → H+ + ADP + 3-Phospho-D-glycerate | cytoplasm | 2.7.1.31 | SCO2145 or SCO6466 | -